CXCL11
Type: peptide

Targets:
1. ACKR3 [ACKR3] (agonist, full agonist; human)
2. CCR3 [CCR3] (antagonist, selective; human)
3. CXCR3 [CXCR3] (agonist, full agonist, selective; pKi 10.4-10.5; human; PMID 15761110)